1-cyclohexyl-4-(3-(5-methoxy-1,2,3,4-tetrahydronaphthalen-1-yl)-n-propyl)piperazine
organism not stated, Comparative Toxicogenomics Database, MeSH C097775

1-cyclohexyl-4-(3-(5-methoxy-1,2,3,4-tetrahydronaphthalen-1-yl)-n-propyl)piperazine results in decreased activity of protein:
- ABCB1 (PMID 21229979)
